N-acyl-1-acyl-sn-glycero-3-phosphoethanolamine
==============================================

SwissLipids class SLM:000508826.
Synonyms: N-acyl-1-acyl-sn-glycero-3-phosphoethanolamine
Parent class: Glycerophosphoethanolamine
Formula: C7H11NO8PR2
SMILES: O[C@H](COC([*])=O)COP([O-])(=O)OCCNC([*])=O
ChEBI: CHEBI:85216
Lipid structures in the class: 1177
PMIDs: 14634025, 16818490

1 N-acyl-1-acyl-sn-glycero-3-phosphoethanolamine + 1 H2O => 1 N-acyl-sn-glycero-3-phosphoethanolamines + 1 H+ + 1 Fatty acids (RHEA:45421), catalysed by Abhd4 (Mus musculus)
1 N-acyl-1,2-diacyl-sn-glycero-3-phosphoethanolamine + 1 H2O => 1 H+ + 1 N-acyl-1-acyl-sn-glycero-3-phosphoethanolamine + 1 Fatty acids (RHEA:45461), catalysed by Abhd4 (Mus musculus)
1 N-acyl-1-acyl-sn-glycero-3-phosphoethanolamine + 1 H2O => 1 H+ + 1 1-acyl-sn-glycero-3-phosphate + 1 N-acylethanolamines (RHEA:53165), catalysed by Napepld (Mus musculus)
Proteins acting on it or on its members in Mus musculus (Mouse): Abhd4 ((Lyso)-N-acylphosphatidylethanolamine lipase), Napepld (N-acyl-phosphatidylethanolamine-hydrolyzing phospholipase D)